RHEA:41712: a 2-acyl-sn-glycero-3-phosphocholine + H2O = a 2-acyl-sn-glycerol 3-phosphate + choline + H(+)

Participants:
- a 2-acyl-sn-glycero-3-phosphocholine [2-acyl-sn-glycero-3-phosphocholine]: CHEBI:57875; formula C9H19NO7PR, charge 0; SMILES [1*]C(=O)O[C@H](CO)COP(=O)([O-])OCC[N+](C)(C)C
- H2O [water]: CHEBI:15377; formula H2O, charge 0; SMILES O
- a 2-acyl-sn-glycerol 3-phosphate [2-acyl-sn-glycero-3-phosphate(2−)]: CHEBI:64982; formula C4H6O7PR, charge -2; SMILES *C(=O)O[C@H](CO)COP(=O)([O-])[O-]
- choline: CHEBI:15354; formula C5H14NO, charge 1; SMILES C[N+](C)(C)CCO
- H(+) [hydron]: CHEBI:15378; formula H, charge 1; SMILES [H+]
Reaction SMILES (left to right): [1*]C(=O)O[C@H](CO)COP(=O)([O-])OCC[N+](C)(C)C.[H]O[H]>>*C(=O)O[C@H](CO)COP(=O)([O-])[O-].C[N+](C)(C)CCO.[H+]
Status: approved, chemically balanced.

Enzymes curated in Swiss-Prot (4 proteins, 4 organisms):
- Homo sapiens (Human): ENPP2, Autotaxin (Q13822; physiological direction left-to-right; experimental; PMID:21393252)
- Bos taurus (Bovine): ENPP2, Autotaxin (A1A4K5; physiological direction left-to-right; by similarity)
- Mus musculus (Mouse): Enpp2, Autotaxin (Q9R1E6; physiological direction left-to-right; by similarity)
- Rattus norvegicus (Rat): Enpp2, Autotaxin (Q64610; physiological direction left-to-right; by similarity)

Literature: PMID:21393252
